One subsystem of Human-GEM, a genome-scale metabolic model of Homo sapiens: 8 reactions and 8 genes.

1. protein-omega-N-(ADP-D-ribosyl)-L-arginine ADP-ribosylhydrolase, EC 3.2.2.19
   [protein]-omega-N-(ADP-D-ribosyl)-L-arginine + H2O -> [protein]-L-arginine + ADP-ribose  (cytosol)
   Genes: ADPRH

2. Protein arginine iminohydrolase, EC 3.5.3.15
   [protein]-L-arginine + H2O -> [protein]-L-citrulline + NH4+  (cytosol)
   Genes: PADI2 or PADI3 or PADI1 or PADI4 or PADI6

3. [protein]-L-citrulline hydrolysis
   [protein]-L-citrulline + H2O -> [protein] + citrulline  (cytosol)

4. [protein] to [protein]-L-asparagine conversion
   [protein] + asparagine -> [protein]-L-asparagine + H2O  (cytosol)

5. [protein] to [protein]-L-tyrosine conversion
   [protein] + tyrosine -> [protein]-L-tyrosine + H2O  (cytosol)

6. 3'-Phosphoadenylylsulfate:protein-tyrosine O-sulfotransferase, EC 2.8.2.20
   [protein]-L-tyrosine + PAPS <-> [protein]-tyrosine-O-sulfate + H+ + PAP  (cytosol)
   Genes: TPST2 or TPST1

7. [protein] to [protein]-L-arginine conversion
   [protein] + arginine -> [protein]-L-arginine + H2O  (cytosol)

8. Nomega-(ADP-D-ribosyl)-L-arginine ADP-ribosylhydrolase, EC 3.2.2.19
   H2O + N(omega)-(ADP-D-ribosyl)-L-arginine -> ADP-ribose + arginine  (cytosol)
   Genes: ADPRH

Genes: TPST2, TPST1, PADI2, PADI3, PADI1, PADI4, PADI6, ADPRH

Subsystem: Protein modification